MNXR104475: reaction in the MetaNetX namespace

Reaction: superoxide = E + O2
Not balanced or not checked.
Compounds:
- superoxide (MNXM1107906; chebi:18421), O2, charge -1, SMILES [O][O-]
- E (MNXM148231; biggM:e)
- O2 (MNXM735438; chebi:15379), O2, charge 0, SMILES O=O

The same reaction in each source database:
- BiGG SOProd: Superoxide anion = O2 O2 + E   m
